# YAP1
Type: protein
Organism: Homo sapiens
Identifier: P46937
Protein name: Transcriptional coactivator YAP1

Curated causal relations that act on it:
- SMAD3/SMAD4 (complex: SMAD3, SMAD4) up-regulates the activity of YAP1 by binding.
  Evidence (PMID 33358571; Homo sapiens): The multifunctional cytokine TGF-β has been identified as a potent inducer of CTGF expression, activating CTGF transcription through the canonical Smad signaling pathway. It is worth noting that TGF-β synergizes with Hippo–Yes-associated protein (YAP) signaling, a key regulator of tumorigenesis, to induce the expression of CTGF by the formation of a YAP-TEAD4-Smad3-p300 complex on the CTGF promoter
- PPM1A (Protein phosphatase 1A) up-regulates the activity of YAP1 by dephosphorylation at Ser127 (PQHVRAHsSPASLQL).
  Evidence (PMID 33630828; Homo sapiens): Although the authors show an in vitro kinase assay where PPM1A supposedly dephosphorylates YAP on Ser127, Fig. 4A lacks a positive control to ensure that PPM1A purified from cells is active. The protein phosphatase PPM1A dephosphorylates and activates YAP to govern mammalian intestinal and liver regeneration.
- PPP1CA (Serine/threonine-protein phosphatase PP1-alpha catalytic subunit) up-regulates the activity of YAP1 by dephosphorylation at Ser127 (PQHVRAHsSPASLQL).
  Evidence (PMID 21909427; Homo sapiens): In the present study, we demonstrate that PP1A (catalytic subunit of protein phosphatase-1) interacts with and dephosphorylates YAP2 in vitro and in vivo, and PP1A-mediated dephosphorylation induces the nuclear accumulation and transcriptional activation of YAP2. PP1A dephosphorylates endogenous YAP2 at serine 127.
- OGT (UDP-N-acetylglucosamine--peptide N-acetylglucosaminyltransferase 110 kDa subunit) up-regulates the activity of YAP1 by glycosylation at Ser109 (KSHSRQAsTDAGTAG).
  Evidence (PMID 34155345): Mass spectrometry analysis showed that YAP was the effector protein modified by OGT. In details, YAP Ser109 O-GlcNAcylation promoted the malignant phenotypes in PTC cells by inducing YAP Ser127 dephosphorylation and activation.
- ABL1 (Tyrosine-protein kinase ABL1) up-regulates YAP1 by phosphorylation at Tyr407 (SGLSMSSySVPRTPD).
  Evidence (PMID 18280240; Homo sapiens): In this study, we show that c-abl directly phosphorylates yap1 at position y357 in response to dna damage. Tyrosine-phosphorylated yap1 is a more stable protein that displays higher affinity to p73 and selectively coactivates p73 proapoptotic target genes.
- CDK1 (Cyclin-dependent kinase 1) up-regulates the activity of YAP1 by phosphorylation at Ser367 (GTQNPVSsPGMSQEL), Thr143 (AVSPGTLtPTGVVSG), Ser138 (SLQLGAVsPGTLTPT), Thr119 (AGTAGALtPQHVRAH), Ser289 (PPPLAPQsPQGGVMG).
  Evidence (PMID 26933062): Our evidence suggested that these YAP sites (Ser138, Thr143, and Ser367) were CDK1 phosphorylation sites. These data demonstrate that the YAP phosphorylation sites Ser138, Thr143, and Ser367 are important for proper mitosis and cytokinesis.
  Evidence (PMID 24101154; Homo sapiens): Specifically, we found that YAP is phosphorylated in vitro and in vivo by the cell cycle kinase CDK1 at T119, S289, and S367 during G2/M phase of the cell cycle.
- CDK8 (Cyclin-dependent kinase 8) up-regulates the activity of YAP1 by phosphorylation at Ser128 (QHVRAHSsPASLQLG), Thr119 (AGTAGALtPQHVRAH), Ser289 (PPPLAPQsPQGGVMG), Ser367 (GTQNPVSsPGMSQEL).
  Evidence (PMID 29967145; in vitro): CDK8 phosphorylates YAP and promotes its activation. Of interest, mutating four amino acid positions (T119, S128, S289, and S367) to alanines (YAP-4A) completely blocked phosphorylation (Fig. 6J), suggesting that CDK8 phosphorylates these sites in YAP in vitro.
- CyclinB/CDK1 (complex: CDK1, CCNB1) up-regulates the activity of YAP1 by phosphorylation at Thr143 (AVSPGTLtPTGVVSG), Ser367 (GTQNPVSsPGMSQEL), Ser138 (SLQLGAVsPGTLTPT).
  Evidence (PMID 26933062): Our evidence suggested that these YAP sites (Ser138, Thr143, and Ser367) were CDK1 phosphorylation sites. These data demonstrate that the YAP phosphorylation sites Ser138, Thr143, and Ser367 are important for proper mitosis and cytokinesis.
- JNK (protein family: MAPK8, MAPK9, MAPK10) up-regulates the activity of YAP1 by phosphorylation at Ser138 (SLQLGAVsPGTLTPT), Ser400 (SRDESTDsGLSMSSY), Thr154 (VVSGPAAtPTAQHLR), Ser367 (GTQNPVSsPGMSQEL), Thr119 (AGTAGALtPQHVRAH).
  Evidence (PMID 21364637; Homo sapiens, U2-OS cell): JNK phosphorylates YAP on multiple sites. The wild-type YAP (WT) and five mutant (T119A, S138A, T154A, S317A and T362A) Flag–YAP constructs were each transfected into U2OS cells
- NEK2 (Serine/threonine-protein kinase Nek2) stabilizes YAP1 by phosphorylation at Thr143 (AVSPGTLtPTGVVSG).
  Evidence (PMID 35705994): NEK2 promotes the migration and proliferation of ESCC via stabilization of YAP1 by phosphorylation at Thr-143
- NLK (Serine/threonine-protein kinase NLK) up-regulates the activity of YAP1 by phosphorylation at Ser128 (QHVRAHSsPASLQLG).
  Evidence (PMID 27979971; Homo sapiens, HEK-293 cell; done): Here, we report that osmotic stress stimulates transient YAP nuclear localization and increases YAP activity even when YAP Ser127 is phosphorylated. Osmotic stress acts via the NLK kinase to induce YAP Ser128 phosphorylation. Phosphorylation of YAP at Ser128 interferes with its ability to bind to 14-3-3, resulting in YAP nuclear accumulation and induction of downstream target gene expression.
- PTK2 (Focal adhesion kinase 1) up-regulates the activity of YAP1 by phosphorylation.
  Evidence (PMID 33498611; Homo sapiens): Then, FAK phosphorylates and activates YAP, leading to the activation and nuclear translocation of YAP/TAZ transcription factor, which is known to be involved in such cellular mechanoresponses [ xref , xref ].
- STK25 (Serine/threonine-protein kinase 25) up-regulates the activity of YAP1 by phosphorylation.
  Evidence (PMID 30948712; Homo sapiens): Collectively, our data demonstrate that loss of STK25 promotes YAP/TAZ activation. Lastly, we assessed if STK25 is able to promote YAP phosphorylation in the absence of LATS-HM phosphorylation, based on our in vitro kinase assay results.
- ULK1 (Serine/threonine-protein kinase ULK1) stabilizes YAP1 by phosphorylation at Ser227 (VQQNMMNsASGPLPD).
  Evidence (PMID 34345207; Homo sapiens, SW-1990 cell): Mechanistically, hypoxia stimulates ULK1 to translocate into nucleus, where it interacts with and phosphorylates yes-associated protein (YAP) at Ser227, resulting in YAP stabilization through blockade of ubiquitin-proteasome system (UPS), which in turn facilitates PKM2 transcription, glycolysis, cell proliferation in vitro as well as PDAC growth in mice.
- YES1 (Tyrosine-protein kinase Yes) up-regulates the activity of YAP1 by phosphorylation at Tyr391 (PFLNSGTyHSRDEST), Tyr407 (SGLSMSSySVPRTPD).
  Evidence (PMID 35041461; Homo sapiens, hepatoma cell line): Yes directly phosphorylates YAP and TAZ, resulting in their increased nuclear localization and transcriptional activity.Analysis by mass spectrometry identified Tyr391 and Tyr407 as the two phosphorylation sites of YAP, whereas Tyr305 was the sole phosphorylated residue of TAZ (Fig. 5F and fig. S4, A to C).
  Evidence (PMID 23245941; Homo sapiens): In contrast, YES1-mediated phosphorylation of YAP1 activates YAP1 in embryonic stem cell self-renewal ( ), and ABL-mediated phosphorylation of YAP1 in response to DNA damage results in transcription of pro-apoptotic genes ( ). These observations confirm that YES1 phosphorylates YAP1 at tyrosine 357.
- mTORC2 (complex: MTOR, EEF1A1, PRR5, RICTOR, DEPTOR, MLST8) up-regulates the activity of YAP1 by phosphorylation at Ser436 (INQSTLPsQQNRFPD).
  Evidence (PMID 34343821; Homo sapiens, U-87MG cell): Here we report the ability of mTORC2 to directly phosphorylate YAP at serine 436 (Ser436) positively regulating YAP activity.
- VEPH1 (Ventricular zone-expressed PH domain-containing protein homolog 1) increases the expression of YAP1 by transcriptional regulation (indirect).
  Evidence (PMID 23989952; Homo sapiens, neuron; or inhibits the Hippo pathway to activate Yki): A double positive-feedback loop between melt and yki, wherein yki acti- vates melt expression, and melt promotes yki
- dobutamine (chemical) down-regulates YAP1 (indirect).
  Evidence (PMID 23431053; Homo sapiens; These results suggest that the activity of YAP/TAZ can be either up-regulated or down-regulated by GPCR signaling,depending on which Galfa protein is activated): Dobutamine is an agonist for the beta1 adrenergic receptor, which likely inhibits yap by activating gaalfas.
- 14-3-3 (protein family: YWHAQ, YWHAB, SFN, YWHAG, YWHAE, YWHAZ, YWHAH) down-regulates YAP1 by binding.
  Evidence (PMID 12535517; Chlorocebus aethiops, COS cell): One protein that associates with 14-3-3 in an akt-dependent manner is shown here to be the yes-associated protein (yap), which is phosphorylated by akt at serine 127, leading to binding to 14-3-3. Akt promotes yap localization to the cytoplasm, resulting in loss from the nucleus where it functions as a coactivator of transcription factors including p73.
  Evidence (PMID 21084559; Homo sapiens): Phosphorylation of yap ser127 and of the corresponding sites in yki and taz generates a protein-binding motif for the 14-3-3 family proteins, which, upon binding by a 14-3-3 protein, leads to their cytoplasmic retention. One protein that associates with 14-3-3 in an akt-dependent manner is shown here to be the yes-associated protein (yap), which is phosphorylated by akt at serine 127, leading to binding to 14-3-3. Akt promotes yap localization to the cytoplasm, resulting in loss from the nucleus where it functions as a coactivator of transcription factors including p73.
- AMOT/MPP5/INADL/LIN7C (complex: MPP5, PATJ, LIN7C) down-regulates YAP1 by binding.
  Evidence (PMID 21145499; Mus musculus): Because we found that multiple domains of taz/yap interacted with multiple components of the crumbs complex, which include pals1, lin7c, patj, and the crumbs regulator amot, we propose that this multifactoral interaction serves to ensure that assembly of the hippo pathway and efficient phosphorylation of taz/yap is coupled only by the assembly of the crumbs complex, rather than by any single component.
- CTNNA1 (Catenin alpha-1) down-regulates YAP1 by binding.
  Evidence (PMID 23431053; Homo sapiens): The trimeric complex of alfa-catenin, 14-3-3, and yap sequesters yap at ajs and prevents yap dephosphorylation/activation.
- CTNNA2 (Catenin alpha-2) down-regulates YAP1 by binding.
  Evidence (PMID 23431053; Homo sapiens; In keratinocytes, YAP strongly interacts with a-catenin, and this interaction is mediated by 14-3-3.): The trimeric complex of alfa-catenin, 14-3-3, and yap sequesters yap at ajs and prevents yap dephosphorylation/activation.
- STXBP4 (Syntaxin-binding protein 4) down-regulates the activity of YAP1 by binding.
  Evidence (PMID 31782549; in vitro): WW domain‐containing protein STXBP4 inhibits YAP activity via LATS1‐mediated phosphorylation.
- TJP2 (Tight junction protein 2) down-regulates YAP1 by binding.
  Evidence (PMID 23829894; Homo sapiens): The Crumbs complex component AMOT co-localizes with MST1_ 2, LATS1_ 2 and YAP in a complex at the tight junction to control cell growth. Zona occludens-2 (ZO-2) in the tight junction, and a-catenin, b-catenin, or PTPN14 in the adherence junction, also bind to YAP_TAZ.
- α-Catenin (protein family: CTNNA2, CTNNA1, CTNNA3) down-regulates the activity of YAP1 by binding.
  Evidence (PMID 23431053; Homo sapiens): The trimeric complex of alfa-catenin, 14-3-3, and yap sequesters yap at ajs and prevents yap dephosphorylation/activation.
- AKT (protein family: AKT1, AKT2, AKT3) down-regulates YAP1 by phosphorylation at Ser127 (PQHVRAHsSPASLQL).
  Evidence (PMID 12535517; Homo sapiens): One protein that associates with 14-3-3 in an akt-dependent manner is shown here to be the yes-associated protein (yap), which is phosphorylated by akt at serine 127, leading to binding to 14-3-3. Akt promotes yap localization to the cytoplasm, resulting in loss from the nucleus where it functions as a coactivator of transcription factors including p73.
- AKT1 (RAC-alpha serine/threonine-protein kinase) down-regulates YAP1 by phosphorylation at Ser127 (PQHVRAHsSPASLQL).
  Evidence (PMID 12535517; Homo sapiens): One protein that associates with 14-3-3 in an akt-dependent manner is shown here to be the yes-associated protein (yap), which is phosphorylated by akt at serine 127, leading to binding to 14-3-3. Akt promotes yap localization to the cytoplasm, resulting in loss from the nucleus where it functions as a coactivator of transcription factors including p73.
- AMPK (complex: PRKAB2, PRKAG1, PRKAA2, PRKAA1, PRKAG3, PRKAG2, PRKAB1) down-regulates the activity of YAP1 by phosphorylation at Ser94 (RLRKLPDsFFKPPEP).
  Evidence (PMID 25751140; Homo sapiens, HEK-293T cell): Moreover, AMPK directly phosphorylates YAP Ser 94, a residue essential for the interaction with TEAD, thus disrupting the YAP-TEAD interaction.
- CSNK1D (Casein kinase I isoform delta) down-regulates YAP1 by phosphorylation at Ser400 (SRDESTDsGLSMSSY), Ser403 (ESTDSGLsMSSYSVP); target modified by phosphorylation:Ser127.
  Evidence (PMID 24715453; Homo sapiens): LATS1/2-mediated phosphorylation of a conserved serine in this region (Ser311 in human TAZ; Ser397 in human YAP) primes for further phosphorylation by CK1_/_ kinases (Ser314 on human TAZ; Ser400/403 in human YAP)
  Evidence (PMID 23431053; Homo sapiens): Phosphorylation of YAP (S381) and TAZ (S311) by Lats1/2 primes subsequent phosphorylation events by casein kinase 1 (CK1d/e); this sequential phosphorylation results in recruitment of b-transducin repeat-containing proteins (b-TRCP; a subunit of the SCF ubiquitin E3 ligase) and consequently leads to degradation of YAP/TAZ
- CSNK1E (Casein kinase I isoform epsilon) down-regulates YAP1 by phosphorylation at Ser403 (ESTDSGLsMSSYSVP), Ser400 (SRDESTDsGLSMSSY); target modified by phosphorylation:Ser127.
  Evidence (PMID 24715453; Homo sapiens): LATS1/2-mediated phosphorylation of a conserved serine in this region (Ser311 in human TAZ; Ser397 in human YAP) primes for further phosphorylation by CK1_/_ kinases (Ser314 on human TAZ; Ser400/403 in human YAP)
  Evidence (PMID 23431053; Homo sapiens): Phosphorylation of YAP (S381) and TAZ (S311) by Lats1/2 primes subsequent phosphorylation events by Casein Kinase 1 (CK1d/e); this sequential phosphorylation results in recruitment of b-transducin repeat-containing proteins (b-TRCP; a subunit of the SCF ubiquitin E3 ligase) and consequently leads to degradation of YAP/TAZ
  Evidence (PMID 23431053; Homo sapiens): Phosphorylation of YAP (S381) and TAZ (S311) by Lats1/2 primes subsequent phosphorylation events by casein kinase 1 (CK1d/e); this sequential phosphorylation results in recruitment of b-transducin repeat-containing proteins (b-TRCP; a subunit of the SCF ubiquitin E3 ligase) and consequently leads to degradation of YAP/TAZ
- FRK (Tyrosine-protein kinase FRK) destabilizes YAP1 by phosphorylation at Tyr391 (PFLNSGTyHSRDEST), Tyr407 (SGLSMSSySVPRTPD), Tyr444 (QQNRFPDyLEAIPGT).
  Evidence (PMID 35723276; Homo sapiens, U-251MG cell): Mechanistically, FRK interacted with and phosphorylated YAP on Tyr391/407/444, which recruited the classical E3 ubiquitin ligase Siah1 to catalyze ubiquitination and eventually degradation of YAP.
- IKBKE (Inhibitor of nuclear factor kappa-B kinase subunit epsilon) destabilizes YAP1 by phosphorylation at Ser419 (TPDDFLNsVDEMDTG).
  Evidence (PMID 28481329; Homo sapiens): Virus-activated kinase IKKɛ phosphorylated YAP at Ser403 and thereby triggered degradation of YAP in lysosomes and, consequently, relief of YAP-mediated inhibition of the cellular antiviral response.
- LATS1 (Serine/threonine-protein kinase LATS1) destabilizes YAP1 by phosphorylation at Ser397 (TYHSRDEsTDSGLSM).
  Evidence (PMID 20048001; Homo sapiens, HEK-293 cell): We show that YAP is phosphorylated by Lats on Ser 381 in one of the HXRXXS motifs, and this phosphorylation provides the priming signal for CK1delta/epsilon to phosphorylate a phosphodegron in YAP. The phosphorylated phosphodegron recruits beta-TRCP, leading to YAP ubiquitination and degradation under conditions of elevated Hippo pathway activity, such as cell contact inhibition
- LATS1 (Serine/threonine-protein kinase LATS1) down-regulates YAP1 by phosphorylation at Ser127 (PQHVRAHsSPASLQL).
  Evidence (PMID 22658639; Homo sapiens): In response to high cell densities, activated LATS1/2 phosphorylates the WW-domain containing transcriptional co-activators YAP at Ser127 and TAZ at Ser89, promoting 14-3-3 binding and thereby inhibiting their translocation into the nucleus.
- LATS1/2 (protein family: LATS1, LATS2) down-regulates the activity of YAP1 by phosphorylation at Ser127 (PQHVRAHsSPASLQL).
  Evidence (PMID 22658639; Homo sapiens): In response to high cell densities, activated LATS1/2 phosphorylates the WW-domain containing transcriptional co-activators YAP at Ser127 and TAZ at Ser89, promoting 14-3-3 binding and thereby inhibiting their translocation into the nucleus.
- LATS1/2 (protein family: LATS1, LATS2) destabilizes YAP1 by phosphorylation at Ser397 (TYHSRDEsTDSGLSM).
  Evidence (PMID 20048001; Homo sapiens, HEK-293 cell): We show that YAP is phosphorylated by Lats on Ser 381 in one of the HXRXXS motifs, and this phosphorylation provides the priming signal for CK1delta/epsilon to phosphorylate a phosphodegron in YAP. The phosphorylated phosphodegron recruits beta-TRCP, leading to YAP ubiquitination and degradation under conditions of elevated Hippo pathway activity, such as cell contact inhibition
- LATS2 (Serine/threonine-protein kinase LATS2) down-regulates YAP1 by phosphorylation at Ser127 (PQHVRAHsSPASLQL).
  Evidence (PMID 22658639; Homo sapiens; Uninhibited YAP/TAZ localize to the nucleus where they serve as coactivators for the TEA-domain family member (TEAD) of DNA-binding transcription factors.): In response to high cell densities, activated LATS1/2 phosphorylates the WW-domain containing transcriptional co-activators YAP at Ser127 and TAZ at Ser89, promoting 14-3-3 binding and thereby inhibiting their translocation into the nucleus.
  Evidence (PMID 22863277; Homo sapiens): Lats1/2 inhibit yap by direct phosphorylation at s127, which results in yap binding to 14-3-3 and cytoplasmic sequestration
- LATS2 (Serine/threonine-protein kinase LATS2) destabilizes YAP1 by phosphorylation at Ser397 (TYHSRDEsTDSGLSM).
  Evidence (PMID 20048001; Homo sapiens, HEK-293 cell): We show that YAP is phosphorylated by Lats on Ser 381 in one of the HXRXXS motifs, and this phosphorylation provides the priming signal for CK1delta/epsilon to phosphorylate a phosphodegron in YAP. The phosphorylated phosphodegron recruits beta-TRCP, leading to YAP ubiquitination and degradation under conditions of elevated Hippo pathway activity, such as cell contact inhibition
- MAP3K7 (Mitogen-activated protein kinase kinase kinase 7) down-regulates the activity of YAP1 by phosphorylation at Ser127 (PQHVRAHsSPASLQL).
  Evidence (PMID 30385786; Homo sapiens): TAK1 inhibits YAP activity through beta-TRCP. Thus, our data indicate that TAK1 directly phosphorylates YAP at multiple sites. These observations prompted us to test whether TAK1 phosphorylates YAP at S127.
- PRKCZ (Protein kinase C zeta type) destabilizes YAP1 by phosphorylation at Thr110 (SHSRQAStDAGTAGA), Ser109 (KSHSRQAsTDAGTAG).
  Evidence (PMID 25660024; Homo sapiens, HEK-293T cell): Yap and β-catenin are direct substrates of PKCζ.We show here that PKCζ suppresses intestinal stem cell function by promoting the downregulation of β-catenin and Yap through direct phosphorylation.Consistent with MS/MS analysis, mutation to alanine of these two sites completely abolished Yap phosphorylation by PKCζ. Interestingly, S109 and T110 sites were highly conserved among species (Figure S3B), which suggested an important role in Yap regulation.
- STK11 (Serine/threonine-protein kinase STK11) down-regulates the activity of YAP1 by phosphorylation.
  Evidence (PMID 23027127; Homo sapiens): LKB1 induces phosphorylation of Yap, leading to Yap nuclear exclusion and ultimately its degradation. These data indicated that LKB1 expression inhibits Yes-associated protein transcriptional function.
- STK26 (Serine/threonine-protein kinase 26) down-regulates the activity of YAP1 by phosphorylation at Thr83 (KTANVPQtVPMRLRK).
  Evidence (PMID 32271880; Homo sapiens): Further, and consistent with our aforementioned finding that MST4 inactivates YAP in response to serum starvation, this stress condition enhanced the YAP–MST4 interaction ( xref ). Here, we revealed that the MST4 kinase-mediated Thr83 phosphorylation of YAP represents such an additional mechanism of YAP inactivation.
- STK38 (Serine/threonine-protein kinase 38) down-regulates the activity of YAP1 by phosphorylation at Ser109 (KSHSRQAsTDAGTAG), Ser127 (PQHVRAHsSPASLQL).
  Evidence (PMID 25601544; Homo sapiens): We performed mass spectrometry to determine additional sites on YAP1 targeted by NDR, identifying three additional serines, namely S61, S109, and S164, to also be phosphorylated by NDR in vitro
  Evidence (PMID 25601544; Homo sapiens): We show that mammalian NDR1/2 kinases phosphorylate YAP1 on S127 and thereby negatively regulate YAP1 activity in tissue-cultured cells.
- AMOT (Angiomotin) down-regulates YAP1 by relocalization.
  Evidence (PMID 21205866; Homo sapiens, HeLa cell): Our results indicate a potential tumor-suppressing role of AMOT family proteins as components of the Hippo pathway, and demonstrate a novel mechanism of YAP and TAZ inhibition by AMOT-mediated tight junction localization. These observations provide a potential link between the Hippo pathway and cell contact inhibition.
  Evidence (PMID 21808241; Homo sapiens): Yap/taz and angiomotin (amot) family proteins were shown to interact, resulting in yap/taz localization to tight junctions and inhibition through phosphorylation-dependent and -independent mechanisms.
- SFN (14-3-3 protein sigma) down-regulates the activity of YAP1 by relocalization.
  Evidence (PMID 27073720; Homo sapiens, KLE cell): Verteporfin increases the level of 14-3-3σ, which promotes the translocation of YAP from nucleus to cytoplasm.
- MYT1 (Myelin transcription factor 1) represses the expression of YAP1 by transcriptional regulation.
  Evidence (PMID 30312684; Homo sapiens, glioblastoma multiforme cell line): Myt1 and Myt1l transcription factors limit proliferation in GBM cells by repressing YAP1 expression. Examination of the gene expression changes in cells expressing Myt1 or Myt1l suggests that both repress expression of the YAP1 transcriptional coactivator, which functions primarily in the Hippo signaling pathway. Expression of YAP1 and its target genes is reduced in Myt-expressing cells, and there is an inverse correlation between YAP1 and MYT1/MYT1L expression in human brain cancer datasets. Together, our data suggest that Myt1 and Myt1l directly repress expression of YAP1, a protein which promotes proliferation and GBM growth.
- MYT1L (Myelin transcription factor 1-like protein) represses the expression of YAP1 by transcriptional regulation.
  Evidence (PMID 30312684; Homo sapiens, glioblastoma multiforme cell line): Myt1 and Myt1l transcription factors limit proliferation in GBM cells by repressing YAP1 expression. Examination of the gene expression changes in cells expressing Myt1 or Myt1l suggests that both repress expression of the YAP1 transcriptional coactivator, which functions primarily in the Hippo signaling pathway. Expression of YAP1 and its target genes is reduced in Myt-expressing cells, and there is an inverse correlation between YAP1 and MYT1/MYT1L expression in human brain cancer datasets. Together, our data suggest that Myt1 and Myt1l directly repress expression of YAP1, a protein which promotes proliferation and GBM growth.
- BTRC (F-box/WD repeat-containing protein 1A) down-regulates YAP1 by ubiquitination; acting in SCF-betaTRCP.
  Evidence (PMID 23431053; Homo sapiens): This cascade of phosphorylation allows the binding of scfbetatrcp that promotes the ubiquitination and degradation of yap.
- SCF-betaTRCP (complex: SKP1, CUL1, BTRC) destabilizes YAP1 by ubiquitination.
  Evidence (PMID 23431053; Homo sapiens): This cascade of phosphorylation allows the binding of scfbetatrcp that promotes the ubiquitination and degradation of yap.